Jen1 endocytosis in response to distinct signals
Endocytosis of nutrient transporters in fungi: The ART of connecting signaling and trafficking. Cláudia Barata-Antunes, et al. Comput Struct Biotechnol J. 2021;19:1713-1737. PMC8050425, F3

Schematic representation of Jen1 endocytosis in response to distinct signals. (A) Glucose-induced downregulation of the monocarboxylate Jen1 transporter. In the presence of lactate, Jen1 is localized at the PM and Rod1/Art4 is inactive. Upon glucose addition, Glc7/Reg1 dephosphorylates Snf1 and Rod1. Rod1 is released from a phospho-dependent binding with 14–3-3 proteins and can, then, bind Rsp5. This results in Jen1 ubiquitylation, internalization and degradation via the MVB pathway , , . Ubp2 and Ubp15 seem to control Rod1 activity by managing the level of its ubiquitylation . (B) Alkali stress induced internalization of Jen1 transporter. In cells induced in lactate, for 4 h, Jen1 is localized at the PM. The prolonged growth (24 h) in lactate results in the alkalinization of the extracellular medium and leads to Jen1 internalization and degradation. This mechanism depends on an active Jen1 transporter and relies on TORC1 pathway. The model proposes that activated TORC1 leads to the inactivation of Npr1 kinase, and the activation of Sit4 phosphatase. This results in Bul1 activation and consequently Jen1 Rsp5-ubiquitylation and subsequent vacuolar degradation . PM, plasma membrane; Lac, lactate; Ub, ubiquitylation; P, phosphorylation; H+, proton. Dashed lines represent predicted regulation and signals (+) and (−) represent activation and inhibition, respectively.

Automatic matches of the figure's words to Homo sapiens gene names (unchecked): NPR1
